Category: Foreskin keratinocytes
Organism: Homo sapiens
Source: UniProt tissue, tissue

Members (3):
1. ALOX12B, RB1, TGM5